Drug: Disopyramide (JP18/USAN/INN)
KEGG drug D00303
Also called: Rythmodan P (TN)

## Properties
  Formula: C21H29N3O
  Exact mass: 339.2311
  Mol weight: 339.47

## Efficacy
  Antiarrhythmic, Sodium channel blocker

## Targets
  SCN1A
  SCN2A
  SCN3A
  SCN4A
  SCN5A
  SCN8A
  SCN9A
  SCN10A
  SCN11A

## Pathways of the targets
  Adrenergic signaling in cardiomyocytes (hsa04261)
  Dopaminergic synapse (hsa04728)

## Metabolism
  Enzyme: CYP3A4

## Class
  Cardiovascular agent
  DG01653  Antiarrhythmics
  DG01652  Class I antiarrhythmic agent
  DG01649  Class Ia antiarrhythmic agent
  Metabolizing enzyme substrate
  DG01633  CYP3A/CYP3A4 substrate
  DG02913  CYP3A4 substrate

## Classification
  Anatomical Therapeutic Chemical (ATC) classification > C CARDIOVASCULAR SYSTEM > C01 CARDIAC THERAPY > C01B ANTIARRHYTHMICS, CLASS I AND III > C01BA Antiarrhythmics, class Ia > C01BA03 Disopyramide
  USP drug classification > Cardiovascular Agents > Antiarrhythmics > Vaughn Williams-Class I > Disopyramide
  Therapeutic category of drugs in Japan > 2  Agents affecting individual organs > 21  Cardiovascular agents > 212  Antiarrhythmic agents > 2129  Others
  Drug groups > Cardiovascular agent > DG01653  Antiarrhythmics > DG01652  Class I antiarrhythmic agent > DG01649  Class Ia antiarrhythmic agent > DG00194  Disopyramide
  Drug groups > Metabolizing enzyme substrate > DG01633  CYP3A/CYP3A4 substrate > DG02913  CYP3A4 substrate > DG00194  Disopyramide
  Drug classes > Cardiovascular agent > DG01653  Antiarrhythmics
  Target-based classification of drugs > Ion channels > Voltage-gated ion channels > Sodium channels > SCN1A
  Target-based classification of drugs > Ion channels > Voltage-gated ion channels > Sodium channels > SCN2A
  Target-based classification of drugs > Ion channels > Voltage-gated ion channels > Sodium channels > SCN3A
  Target-based classification of drugs > Ion channels > Voltage-gated ion channels > Sodium channels > SCN4A
  Target-based classification of drugs > Ion channels > Voltage-gated ion channels > Sodium channels > SCN5A
  Target-based classification of drugs > Ion channels > Voltage-gated ion channels > Sodium channels > SCN8A
  Target-based classification of drugs > Ion channels > Voltage-gated ion channels > Sodium channels > SCN9A
  Target-based classification of drugs > Ion channels > Voltage-gated ion channels > Sodium channels > SCN10A
  Target-based classification of drugs > Ion channels > Voltage-gated ion channels > Sodium channels > SCN11A
  Drugs listed in the Japanese Pharmacopoeia > Chemicals
  Drug metabolizing enzymes and transporters [br08309.html] > Drug metabolizing enzymes

## Comment
  Same as: C06965
  Therapeutic category: 2129
  ATC code: C01BA03
  Chemical structure group: DG00194
  Product (DG00194): D00303<JP> D00637<JP/US>

## Cross-references
  CAS: 3737-09-5
  PubChem: 7847369
  LigandBox: D00303
  NIKKAJI: J3.408H
